Organism: Maridesulfovibrio salexigens (strain ATCC 14822 / DSM 2638 / NCIMB 8403 / VKM B-1763) (Desulfovibrio salexigens)

Sub-pathway: D-fructose 6-phosphate from N-acetylneuraminate
Step 5 of 5: Glucosamine-6-phosphate deaminase, gene nagB (Desal_2921), UniProt C6C0A2, EC 3.5.99.6
  alpha-D-glucosamine 6-phosphate + H2O = beta-D-fructose 6-phosphate + NH4(+) [RHEA:12172]
  Regulation: Allosterically activated by N-acetylglucosamine 6-phosphate (GlcNAc6P).
  Function: Catalyzes the reversible isomerization-deamination of glucosamine 6-phosphate (GlcN6P) to form fructose 6-phosphate (Fru6P) and ammonium ion.
  Evidence for the pathway: by sequence model

Pathway: N-acetylneuraminate degradation (amino-sugar metabolism) in Maridesulfovibrio salexigens (strain ATCC 14822 / DSM 2638 / NCIMB 8403 / VKM B-1763) (Desulfovibrio salexigens).
